Ligand: XR8-23
Type: synthetic organic

Targets:
- CoV Papain-like protease (inhibitor, binding; pKd 6.6; sars-cov-2; PMID 34665619)
- CoV Papain-like protease (inhibitor, inhibition; pIC50 6.4; sars-cov-2; PMID 34665619)